MNXR145411: Lanthionine transport via ABC system

Reaction: meso-lanthionine (MNXM1137667) [side 1] + H(+) (MNXM1) [side 1] + ADP (MNXM40333) [side 1] + phosphate (MNXM9) [side 1] = meso-lanthionine (MNXM1137667) [side 2] + ATP (MNXM3) [side 1] + H2O (WATER) [side 1]
Mass and charge balanced. Transport between compartments.

The same reaction in each source database:
- BiGG LANTHabc (Lanthionine transport via ABC system): ADP C10H12N5O10P2 [cytosol] + H+ [cytosol] + Phosphate [cytosol] + Lanthionine C6H12N2O4S [cytosol] = ATP C10H12N5O13P3 [cytosol] + H2O H2O [cytosol] + Lanthionine C6H12N2O4S [extracellular]
